MNXR95620: Silver transport out via proton antiport

Reaction: PMF (MNXM01) [side 1] + Ag(+) (MNXM727888) [side 2] = PMF (MNXM01) [side 2] + Ag(+) (MNXM727888) [side 1]
Mass and charge balanced. Transport between compartments.
Compounds:
- PMF (MNXM01; mnx:PMF), H, charge 1, SMILES [H+]
- Ag(+) (MNXM727888; chebi:49468), Ag, charge 1, SMILES [Ag+]

The same reaction in each source database:
- BiGG AGt3 (Silver transport out via proton antiport): H+ [cytosol] + Silver [extracellular] = Silver [cytosol] + H+ [extracellular]
- ModelSEED rxn08091 (silver transport out via proton antiport; AGt3): H+ [outside] + Ag [inside] = H+ [inside] + Ag [outside]
